proline to cytochrome bo oxidase electron transfer (MetaCyc pathway; reactions matched in BKMS-react)

1. 2 ubiquinol + O2 + n H+[side 1] = 2 ubiquinone + 2 H2O + n H+[side 2]
   enzyme: ubiquinol oxidase (non-electrogenic) (EC 1.10.3.11) [Arabidopsis thaliana AOX1A, AOX1B, AOX1C, AOX2, AOX3, AOX4];  (EC 1.11.1); peroxidase (EC 1.11.1.7) [Homo sapiens EPX, LPO; Mus musculus Epx, Lpo; Arabidopsis thaliana PER10, PER11, PER12, PER13, PER14, PER15, PER16, PER17, PER18, PER19, PER1, PER20]; ubiquinol oxidase (H+-transporting) (EC 7.1.1.3) [Escherichia coli K-12 appB, appC, cyoB]; menaquinol oxidase (H+-transporting) (EC 7.1.1.5); quinol oxidase (electrogenic, proton-motive force generating) (EC 7.1.1.7) [Escherichia coli K-12 cydA, cydB, cydX; Bacillus subtilis subsp. subtilis str. 168 cydA, cydB]
   note: natural substrates
   ids: MetaCyc RXN-19778,RXN-21817,RXN-6883,RXN0-5266,RXN0-5268; BRENDA BR49581,BS424473,BS442059
2. L-proline + coenzyme Q1 + H2O = DELTA1-pyrroline-5-carboxylate + reduced coenzyme Q1
   enzyme: proline dehydrogenase (EC 1.5.5.2) [Homo sapiens PRODH2, PRODH; Mus musculus Prodh2, Prodh; Saccharomyces cerevisiae S288C PUT1; Escherichia coli K-12 putA; Arabidopsis thaliana POX1, POX2; Bacillus subtilis subsp. subtilis str. 168 fadM, putB]; proline dehydrogenase (acceptor) (EC 1.5.99.B2)
   note: natural substrates
   ids: MetaCyc RXN0-7008; BRENDA BS426587
Gene names in square brackets are Swiss-Prot proteins with that EC number.